Synthesis and degradation of ketone bodies in Saccharomyces cerevisiae S288C
Subsystem of Smallbone2013 - Yeast metabolic model with modular rate law, merged with Pritchard 2002 (BioModels BIOMD0000000473), a genome-scale metabolic model of Saccharomyces cerevisiae S288C. It holds 1 reaction.
The model assigns no subsystems; reactions are grouped by the KEGG pathway of their KEGG reaction, so a group may be only a fragment of its pathway.

1. hydroxymethylglutaryl CoA synthase (r_0559)
   acetoacetyl-CoA + acetyl-CoA <=> 3-hydroxy-3-methylglutaryl-CoA + coenzyme A  (cell)
   KEGG R01978